Organism: Arabidopsis thaliana
Source: ATRM (Arabidopsis Transcriptional Regulatory Map)

Activated targets (12):
- PUP18 (AT1G57990), purine permease 18: PMID 18417639
- CRC (AT1G69180), Plant-specific transcription factor YABBY family protein: PMID 15598802
- NAP (AT1G69490), NAC-like, activated by AP3/PI: PMID 9489703, 11041886, 18417639
- MEE14 (AT2G15890), maternal effect embryo arrest 14: PMID 18417639
- SAG13 (AT2G29350), senescence-associated gene 13: PMID 18417639
- SUP (AT3G23130), C2H2 and C2HC zinc fingers superfamily protein: PMID 20409275, 11874573, 11006335
- AP3 (AT3G54340), K-box region and MADS-box transcription factor family protein: PMID 12121446, 11027713, 11923195, 16640596, 10607296, 7907276, 19033361
- HXK1 (AT4G29130), hexokinase 1: PMID 18417639
- MERI5B (AT4G30270), xyloglucan endotransglucosylase/hydrolase 24: PMID 18417639
- AT4G35770, Rhodanese/Cell cycle control phosphatase superfamily protein: PMID 18417639
- PI (AT5G20240), K-box region and MADS-box transcription factor family protein: PMID 7958839, 11283333, 10769227, 15918886, 11526079, 19276203
- AtSTP13 (AT5G26340), Major facilitator superfamily protein: PMID 18417639

Repressed targets (3):
- AP1 (AT1G69120), K-box region and MADS-box transcription factor family protein: PMID 16640596, 18417639
- GNL (AT4G26150), cytokinin-responsive gata factor 1: PMID 18417639
- GNC (AT5G56860), GATA type zinc finger transcription factor family protein: PMID 18417639

Regulon: PI regulon
Regulator gene: AT5G20240, K-box region and MADS-box transcription factor family protein
